12-ethyl-8-isobutylbacteriochlorophyllide d (cpd31509) in ModelSEED biochemistry

formula C36H39MgN4O4, charge -1, mass 615.026; SMILES CCC1:C2:C3:C(:C4:[N]5:C(:C:C6:C(C):C([C@@H](C)O):C7:C:C8:C(C):C(CC(C)C):C9:C:C:1:[N]:3[Mg]~5(<-[N]:8:9)[N]:6:7)[C@@H](C)[C@@H]4CCC(=O)[O-])CC2=O

MetaCyc CPD-18845

Consumed in:
- S-Adenosyl-L-methionine + 12-ethyl-8-isobutylbacteriochlorophyllide d <=> S-Adenosyl-homocysteine + H+ + 12-ethyl-8-isobutylbacteriochlorophyllide c (rxn40615, EC 2.1.1.333)
- 12-ethyl-8-isobutylbacteriochlorophyllide d <=> H2O + 12-ethyl-8-isobutyl-3-vinylbacteriochlorophyllide d (rxn44122)
- H+ + Farnesyldiphosphate + 12-ethyl-8-isobutylbacteriochlorophyllide d <=> PPi + 12-ethyl-8-isobutylbacteriochlorophyll d (rxn45841)